# MLL3 complex

Organism: Homo sapiens
Source: CORUM
Cell line: HeLa nuclear extracts
Purification: mass spectrometry studies of complexes; pull down
Reference: PMID 23508102

Corresponding to protein MLL3, the authors refer to isoform 3 of Uniprot: Q8NEZ4 (Q8NEZ4-3).

Subunits (9):
- DPY30 (dpy-30 histone methyltransferase complex regulatory subunit): Protein dpy-30 homolog; 3 copies
- PAGR1 (PAXIP1 associated glutamate rich protein 1): PAXIP1-associated glutamate-rich protein 1
- WDR5 (WD repeat domain 5): WD repeat-containing protein 5
- PAXIP1 (PAX interacting protein 1): PAX-interacting protein 1
- RBBP5 (RB binding protein 5, histone lysine methyltransferase complex subunit): Retinoblastoma-binding protein 5
- KDM6A (lysine demethylase 6A): Lysine-specific demethylase 6A
- ASH2L (ASH2 like, histone lysine methyltransferase complex subunit): Set1/Ash2 histone methyltransferase complex subunit ASH2
- NCOA6 (nuclear receptor coactivator 6): Nuclear receptor coactivator 6
- KMT2C (lysine methyltransferase 2C): Histone-lysine N-methyltransferase 2C

Functions: nucleus; chromatin organization; regulation of DNA-templated transcription; histone H3 methyltransferase activity
